Reaction: NADH + H(+) + 2-naphthoic acid = 2-naphthaldehyde + NAD(+) + H2O
Mass and charge balanced.
Compounds:
- NADH (MNXM10; chebi:57945), C21H27N7O14P2, charge -2, SMILES NC(=O)C1=CN([C@@H]2O[C@H](COP(=O)([O-])OP(=O)([O-])OC[C@H]3O[C@@H](N4C=NC5=C4N=CN=C5N)[C@H](O)[C@@H]3O)[C@@H](O)[C@H]2O)C=CC1
- H(+) (MNXM1; mnx:PROTON), H, charge 1, SMILES [H+]
- 2-naphthoic acid (MNXM4298; chebi:36106), C11H8O2, charge 0, SMILES O=C(O)C1=CC2=CC=CC=C2C=C1
- 2-naphthaldehyde (MNXM4972; chebi:52368), C11H8O, charge 0, SMILES O=CC1=CC2=CC=CC=C2C=C1
- NAD(+) (MNXM8; chebi:57540), C21H26N7O14P2, charge -1, SMILES NC(=O)C1=CC=C[N+]([C@@H]2O[C@H](COP(=O)([O-])OP(=O)([O-])OC[C@H]3O[C@@H](N4C=NC5=C4N=CN=C5N)[C@H](O)[C@@H]3O)[C@@H](O)[C@H]2O)=C1
- H2O (WATER; mnx:WATER), H2O, charge 0, SMILES [H]O[H]

The same reaction in each source database:
- KEGG: 2-Naphthaldehyde + NAD+ + H2O <=> 2-Naphthoic acid + NADH + H+
- SABIO-RK: NAD+ + H2O + 2-Naphthaldehyde = NADH + H+ + 2-Naphthoic acid
- ModelSEED: H2O + NAD + 2-Naphthaldehyde = NADH + 2 H+ + 2-Naphthoic acid

Names: R06928; rxn920_v; aldehyde dehydrogenase (NAD(+))
EC numbers: 1.2.1.-; 1.2.1.3 (aldehyde dehydrogenase (NAD(+)))
Source identifiers: KEGG R06928, SABIO-RK 6884, ModelSEED rxn04737, ModelSEED rxn33686
MetaNetX MNXR110653
